MNXR133415: peroxidase

Reaction: L-isoprenaline (MNXM59452) + H2O2 (MNXM732620) = Acceptor (MNXM8975) + 2 H2O (WATER)
Not balanced or not checked.
Compounds:
- L-isoprenaline (MNXM59452; chebi:6257), C11H17NO3, charge 0, SMILES CC(C)NC[C@H](O)C1=CC=C(O)C(O)=C1
- H2O2 (MNXM732620; chebi:16240), H2O2, charge 0, SMILES [H]OO[H]
- Acceptor (MNXM8975; keggC:C00028)
- H2O (WATER; mnx:WATER), H2O, charge 0, SMILES [H]O[H]
EC numbers: 1.11.1.7 (peroxidase)

The same reaction in each source database:
- SABIO-RK 7662: H2O2 + L-Isoproterenol = 2 H2O + Oxidized donor
